Automatic matches of the figure's words to Homo sapiens gene names (unchecked): IL36A, SMAD2, SMAD3, SMAD4

Caption: Proposed model. TGF-β1 binds TGF-β receptor and causes phosphorylation of Smad2/3, which in turns translocates into the nucleus and activates the target genes such as Col1a1 or α-Sma. IL-36α binds to IL-36 receptor complex and activates the ERK signaling pathway. Activated Erk inhibits translocation of TGF-β1-activated Smad complex, thereby suppressing the Smad-mediated activation of gene expression.
Paper: IL-36 Induces Bisphosphonate-Related Osteonecrosis of the Jaw-Like Lesions in Mice by Inhibiting TGF-β-Mediated Collagen Expression. Sol Kim, et al. J Bone Miner Res. ;32(2):309-318. PMC5642919, F5
Pathway figure: Proposed model
